Category: Tachykinin receptors
Organism: Homo sapiens
Source: GPCRdb, subfamily

Members (3):
TACR1, TACR2, TACR3